Isoform 7 of ZBP1 specifically recognizes and binds telomeric-repeat-containing RNAs (TERRA) that are synthesized from dysfunctional telomeres, promoting activation of MAVS (Human).
Organism: Homo sapiens
Type: Gene Ontology causal activity model

Activities in causal order:
1. signaling adaptor activity, enabled by STING1 [PMID 25636800]
   input: IRF3 [PMID 25636800]; TBK1 [PMID 25636800]
   occurs in: endoplasmic reticulum-Golgi intermediate compartment membrane [PMID 32690950]
   part of: cGAS/STING signaling pathway [PMID 25636800]
   small-molecule activator (+): 2'-3'-cGAMP(2-)
   directly positively regulates (+) step 2 (TBK1 protein serine/threonine kinase activity) [PMID 25636800]
2. protein serine/threonine kinase activity, enabled by TBK1 [PMID 25636800]
   input: IRF3 [PMID 25636800]
   occurs in: cytosol [PMID 21813773]
   part of: positive regulation of type I interferon production [PMID 25636800]
   directly positively regulates (+) step 3 (IRF3 DNA-binding transcription factor activity) [PMID 25636800]
3. DNA-binding transcription factor activity, enabled by IRF3 [PMID 8524823]
   input: ZBP1 [PMID 36755096]
   occurs in: chromatin [PMID 8524823]
   part of: activation of innate immune response [PMID 36755096]
   indirectly positively regulates (+) step 4 (ZBP1 signaling receptor activity) [PMID 36755096]
4. signaling receptor activity, enabled by ZBP1 [PMID 36755096]
   input: ribonucleic acid [PMID 36755096]; MAVS [PMID 36755096]
   occurs in: mitochondrial outer membrane [PMID 36755096]
   part of: activation of innate immune response [PMID 36755096]
   directly positively regulates (+) step 5 (MAVS signaling adaptor activity) [PMID 36755096]
5. signaling adaptor activity, enabled by MAVS [PMID 24569476]
   occurs in: mitochondrial outer membrane [PMID 26314863]
   part of: activation of innate immune response [PMID 36755096]

Gene products: IRF3, MAVS, STING1, TBK1, ZBP1